BART Superfamily (Transporter Classification Database)

Mansour, N.M., Sawhney, M., Tamang, D.G., Vogl, C., Saier, M.H. Jr. 2007. The bile/arsenite/riboflavin transporter (BART) superfamily. FEBS Journal 274(3):612-29.
Chen, J.S., V. Reddy, J.H. Chen, M.A. Shlykov, W.H. Zheng, J. Cho, M.R. Yen, and M.H. Saier, Jr. (2011). Phylogenetic characterization of transport protein superfamilies: superiority of SuperfamilyTree programs over those based on multiple alignments. J. Mol. Microbiol. Biotechnol. 21: 83-96.
2.A.10 - The 2-Keto-3-Deoxygluconate Transporter (KdgT) Family
2.A.28 - The Bile Acid:Na+ Symporter (BASS) Family
2.A.59 - The Arsenical Resistance-3 (ACR3) Family
2.A.69 - The Auxin Efflux Carrier (AEC) Family
2.A.87 - The Prokaryotic Riboflavin Transporter (P-RFT) Family
9.B.34 - The Kinase/Phosphatase/Cyclic-GMP Synthase/Cyclic di-GMP Hydrolase (KPSH) Family